Curated chemical-gene interactions, Comparative Toxicogenomics Database
Organism: Mus musculus

Interactions in context:
- the compound inhibits the reaction [Dextran Sulfate results in decreased expression of CASP8 protein] (PMID 29496522)
- the compound inhibits the reaction [[Lipopolysaccharides co-treated with benzyloxycarbonyl-valyl-alanyl-aspartic acid] results in decreased expression of CASP8 protein] (PMID 29496522)
- [Lithocholic Acid co-treated with the compound] results in increased expression of CYP3A11 protein (PMID 36804361)
- the compound inhibits the reaction [Lithocholic Acid results in increased expression of GPT protein] (PMID 36804361)
- the compound inhibits the reaction [Dextran Sulfate results in increased expression of and results in increased secretion of HMGB1 protein] (PMID 29496522)
- the compound inhibits the reaction [Dextran Sulfate results in increased expression of and results in increased secretion of IL1B protein] (PMID 29496522)
- the compound inhibits the reaction [Dextran Sulfate results in increased expression of and results in increased secretion of IL6 protein] (PMID 29496522)
- the compound inhibits the reaction [[Lipopolysaccharides co-treated with benzyloxycarbonyl-valyl-alanyl-aspartic acid] results in increased expression of and results in increased secretion of IL6 protein] (PMID 29496522)
- the compound inhibits the reaction [Lipopolysaccharides results in increased expression of and results in increased secretion of IL6 protein] (PMID 29496522)
- the compound inhibits the reaction [Dextran Sulfate results in increased expression of MLKL protein] (PMID 29496522)
- the compound inhibits the reaction [[Lipopolysaccharides co-treated with benzyloxycarbonyl-valyl-alanyl-aspartic acid] results in increased expression of MLKL protein modified form] (PMID 29496522)
- the compound inhibits the reaction [Dextran Sulfate results in increased expression of MPO protein] (PMID 29496522)
- the compound inhibits the reaction [Dextran Sulfate results in increased expression of NOS2 protein] (PMID 29496522)
- the compound inhibits the reaction [[Lipopolysaccharides co-treated with benzyloxycarbonyl-valyl-alanyl-aspartic acid] results in increased expression of NOS2 protein] (PMID 29496522)
- the compound inhibits the reaction [Lipopolysaccharides results in increased expression of NOS2 protein] (PMID 29496522)
- the compound inhibits the reaction [Dextran Sulfate results in increased expression of PTGS2 protein] (PMID 29496522)
- the compound inhibits the reaction [[Lipopolysaccharides co-treated with benzyloxycarbonyl-valyl-alanyl-aspartic acid] results in increased expression of PTGS2 protein] (PMID 29496522)
- the compound inhibits the reaction [Lipopolysaccharides results in increased expression of PTGS2 protein] (PMID 29496522)
- the compound inhibits the reaction [Dextran Sulfate results in increased expression of RIPK1 protein] (PMID 29496522)
- the compound inhibits the reaction [[Lipopolysaccharides co-treated with benzyloxycarbonyl-valyl-alanyl-aspartic acid] results in increased expression of RIPK1 protein modified form] (PMID 29496522)
- the compound inhibits the reaction [Dextran Sulfate results in increased expression of RIPK3 protein] (PMID 29496522)
- the compound inhibits the reaction [[Lipopolysaccharides co-treated with benzyloxycarbonyl-valyl-alanyl-aspartic acid] results in increased expression of RIPK3 protein modified form] (PMID 29496522)
- the compound inhibits the reaction [Dextran Sulfate results in increased expression of and results in increased secretion of TNF protein] (PMID 29496522)
- the compound inhibits the reaction [[Lipopolysaccharides co-treated with benzyloxycarbonyl-valyl-alanyl-aspartic acid] results in increased expression of and results in increased secretion of TNF protein] (PMID 29496522)
- the compound inhibits the reaction [Lipopolysaccharides results in increased expression of and results in increased secretion of TNF protein] (PMID 29496522)

Effects on cell and tissue processes:
- the compound affects bile acid metabolic process, in Microsomes, Liver (PMID 36804361)
- [the compound affects bile acid metabolic process] which results in decreased hydroxylation of Lithocholic Acid, in Microsomes, Liver (PMID 36804361)
- [the compound affects bile acid metabolic process] which results in decreased hydroxylation of Taurochenodeoxycholic Acid, in Microsomes, Liver (PMID 36804361)
- [the compound affects bile acid metabolic process] which results in decreased hydroxylation of Taurolithocholic Acid, in Microsomes, Liver (PMID 36804361)
- the compound affects the reaction [[Lithocholic Acid affects bile acid metabolic process] which results in increased abundance of Bile Acids and Salts], in Plasma (PMID 36804361)
- the compound promotes the reaction [INS protein results in increased establishment of protein localization to plasma membrane], in 3T3-L1 Cells (PMID 30591588)
- the compound promotes the reaction [[INS protein results in increased establishment of protein localization to plasma membrane] which affects the localization of SLC2A4 protein], in 3T3-L1 Cells (PMID 30591588)
- the compound inhibits the reaction [Lithocholic Acid results in increased leukocyte migration involved in inflammatory response], in Liver (PMID 36804361)
- the compound inhibits the reaction [Dextran Sulfate results in increased positive regulation of cellular extravasation], in Colon, Leukocytes (PMID 29496522)
- the compound inhibits the reaction [Lipopolysaccharides results in increased positive regulation of nitric oxide biosynthetic process], in RAW 264.7 Cells (PMID 29496522)

Compound: dihydrotanshinone I (MeSH C000713095)
